DND1P1 (Homo sapiens): relations recorded in Comparative Toxicogenomics Database

DND1P1 is affected by S-(1,2-dichlorovinyl)-L-cysteine [PMID 35811015]; aristolochic acid A [PMID 33212167]; lipopolysaccharide [PMID 35811015].